# acylglycerol kinase
KEGG ortholog K09881
Symbol: AGK
EC: 2.7.1.94

Reactions catalysed:
ATP + 1-Acylglycerol <=> ADP + 1-Acyl-sn-glycerol 3-phosphate (R02757)

Pathways:
Glycerolipid metabolism (map00561)
Metabolic pathways (map01100)
Biosynthesis of secondary metabolites (map01110)

Diseases:
Mitochondrial DNA depletion syndrome (H00469)
Cataract (H01202)

Functional classification:
Enzymes > 2. Transferases > 2.7  Transferring phosphorus-containing groups > 2.7.1  Phosphotransferases with an alcohol group as acceptor > 2.7.1.94  acylglycerol kinase

Genes in model organisms:
Homo sapiens (human): AGK
Mus musculus (house mouse): Agk
Drosophila melanogaster (fruit fly): Mulk
Caenorhabditis elegans (nematode): F52C9.3
Rattus norvegicus (rat): Agk
Danio rerio (zebrafish): agk

Cross-references:
GO: 0047620

References:
Waggoner DW et al. MuLK, a eukaryotic multi-substrate lipid kinase. J Biol Chem 279:38228-35 (2004) doi:10.1074/jbc.M405932200
